Data on one enzyme class from the literature (BRENDA) (part 2 of 2)
Reaction: proteolytic cleavage of ameloblastin

Expression:
- Mmp20 expression levels must be within a specific range for normal enamel development to occur. Creation of a normally thick enamel layer may occur over a wider range of Mmp20 expression levels, but acquisition of normal enamel hardness has a narrower range; Mus musculus [Shin 2014]
- down-regulated (loss and siRNA-mediated silencing of Runx2 in ameloblast-lineage cells decreases ODAM expression, resulting in downregulation of MMP-20 expression); Mus musculus [Lee 2010a]
- up-regulated (increased expression of ODAM and Runx2 augments MMP-20 expression, and both TGF-beta1 and BMP-2 up-regulate Runx2 expression. TGF-beta1 promotes MMP-20 expression in ameloblasts); Mus musculus [Lee 2010a]
- up-regulated (transforming growth factor-beta1, TGF-beta1, prominently induces MMP20 expression in ameloblast-lineage cells); Mus musculus [Gao 2009]

Localisation:
- cytoplasm mainly cytosolic in the presecretory and late stage ameloblasts and odontoblasts; Rattus norvegicus [Bourd-Boittin 2004]
- extracellular; Sus scrofa [Nagano 2009, Chun 2010]
- extracellular (MMP-20 is synthesized and secreted by ameloblasts); Mus musculus [Lee 2010a]
- extracellular (MMP20 is secreted); Homo sapiens [Lee 2010b]
- extracellular (in enamel matrix of teeth); Bos taurus [Li 1999]
- extracellular matrix; Sus scrofa [Sun 2010]
- nucleus mainly nuclear in the presecretory ameloblasts and odontoblasts; Rattus norvegicus [Bourd-Boittin 2004]
- rough endoplasmic reticulum; Rattus norvegicus [Bourd-Boittin 2004]
- vesicle; Rattus norvegicus [Bourd-Boittin 2004]

Source tissue:
- MMP20 expression analysis, overview; Mus musculus [Gao 2009]
- not detected in bladder, eye, spleen, stomach and thymus; Mus musculus [Turk 2006]
- not observed in alveolar bone or in other areas of the dental sac or pulp. Enamelysin mRNA is not detected in the enamel-free zone; Mus musculus [Caterina 2000]
- ameloblast; Bos taurus, Homo sapiens, Mus musculus, Sus scrofa [Wang 2006, Zhang 2006, Bartlett 2006, Gao 2009, Lee 2010a, Chun 2010, Bartlett 2011]
- ameloblast (MMP-20 is secreted along with enamel proteins by secretory stage ameloblasts into the enamel matrix of developing teeth); Homo sapiens [Lu 2008]
- ameloblast (detectable only in ameloblasts and odontoblasts of developing teeth); Mus musculus [Caterina 2000]
- ameloblast (expressed exclusively in ameloblasts and odontoblasts); Mus musculus [Caterina 1999]
- ameloblast (secretion); Bos taurus [Li 1999]
- ameloblast-lineage cell (specialized cell that deposits tooth enamel); Mus musculus [Shin 2016]
- enamel; Homo sapiens [Lee 2010b]
- enamel (secretory stage); Sus scrofa [Nagano 2009]
- enamel layer; Mus musculus [Lee 2010a]
- enamel layer (Enamel formation progresses through a secretory and a maturation stage, MMP-20 is expressed during the secretory and early-maturation stages); Sus scrofa [Chun 2010]
- enamel layer (MMP-20 is expressed in the secretory stage); Sus scrofa [Sun 2010]
- in the presecretory stage in the apical poles of ameloblasts but not in non-mineralized dentin, basement membrane, matrix vesicles or in collagen fibrils, at the later secretory stage mostly in the secretory ameloblasts, in the stratum intermedium, and also in some pulp cells, in the stellate reticulum and in predentin but not in mantle dentin, dentin, metadentin and predentin; Rattus norvegicus [Bourd-Boittin 2004]
- incisor; Rattus norvegicus [Bourd-Boittin 2004]
- jaw; Caiman crocodilus, Xenopus laevis [Shintani 2007]
- kidney; Homo sapiens [Wheeler 2009]
- kidney (MMP20 is expressed in all segments of the nephron with marked intensity in the proximal and distal tubules, and is absent in the glomeruli. MMP20 is coexpressed with dentin sialophosphoprotein in the proximal, distal, and collecting tubules, and in mixed renal cells); Homo sapiens, Macaca fascicularis [Ogbureke 2016]
- large intestine (minute quantities, 5000fold lower than in 4-day-old first molar tooth buds); Mus musculus [Turk 2006]
- mandible (from mouse embryos at E18.5 and postnatal day 3 mice); Mus musculus [Gao 2009]
- odontoblast; Homo sapiens, Rattus norvegicus, Mus musculus [Llano 1997, Bourd-Boittin 2004, Lee 2010a]
- odontoblast (detectable only in ameloblasts and odontoblasts of developing teeth); Mus musculus [Caterina 2000]
- odontoblast (expressed exclusively in ameloblasts and odontoblasts); Mus musculus [Caterina 1999]
- salivary gland (presence of MMP20 at mRNA and protein level. MMP20 is coexpressed with dentin sialophosphoprotein DSPP. The MMP20-DSPP interaction is very intense and specific, and precludes MMP20 from interacting with the other members of the small integrin-binding ligand N-linked glycoproteins); Homo sapiens [Koli 2015]
- tooth; Homo sapiens, Bos taurus, Sus scrofa, Mus musculus [Llano 1997, Li 1999, Stracke 2000, Ryu 1999, Bartlett 2004, Kim 2005, Lee 2010a, Chun 2010]
- tooth (developing); Mus musculus, Sus scrofa [Gao 2009, Nagano 2009]
- tooth (fetal tooth tissue); Homo sapiens, Bos taurus [Zhu 2008]
- tooth bud (only in jaw containing the developing tooth buds appreciable levels of the enzyme); Mus musculus [Turk 2006]
- tooth enamel; Homo sapiens, Bos taurus, Sus scrofa [Llano 1997, Li 1999, Ryu 1999]
- tooth enamel (from hemimandibles and hemimaxillae); Mus musculus [Bartlett 2004]
- tooth enamel (restricted expression); Homo sapiens [Stracke 2000]
- tooth enamel at the later secretory stage mostly in the outer part of the forming enamel, weakly in inner forming enamel associated with the holes located near the DEJ; Rattus norvegicus [Bourd-Boittin 2004]
- tooth germ (maxillary and mandibular second molars from six month old pigs); Sus scrofa [Yamakoshi 2006]

Post-translational modification:
- proteolytic modification (enzyme proform contains a prodomain motif PRCGVPD, the proform is in a latent state); Homo sapiens [Llano 1997]
- proteolytic modification (sequential autolysis, activation of recombinant proform by urea); Bos taurus [Li 1999]

Variants:
- enamel from MMP-20 null mice is ca. 37% softer, contains 53% less bulk mineral and has 7-16% higher levels of water and protein per unit weight than wild type enamel; Mus musculus [Bartlett 2004]
- identification of MMP20 mutations involved in amelogenesis imperfecta, a heterogeneous group of inherited enamel malformations; Homo sapiens [Lee 2010b]
- identification of single nucleotide polymorphisms rs2245803 and rs1711437 in MMP20; Homo sapiens [Wheeler 2009]
- E227A (inactive); Homo sapiens [Tanimoto 2008]
- E227A (inactive mutant enzyme); Homo sapiens [Tanimoto 2008]
- E235A (enzymatically inactive MMP-20); Homo sapiens [Turk 2006]
- E352K (mutation identified in a family with hypomaturation-type enamel defect. Mutant protein is expressed at a normal level but secreted only minimally with proteolytic function. The homozygous change of glutamic acid to basic lysine in the hemopexin domain is predicted to result in a conformational change in MMP20); Homo sapiens [Seymen 2015]
- H226Q (the missense mutation does not interfere with MMP20 expression, but completely abolish MMP-20 proteolytic activity. The enamel phenotype is an autosomal-recessive hypomaturation type of amelogenesis imperfecta); Homo sapiens [Lee 2010b]
- W34X (the nonsense mutation results in no functional MMP20 during tooth formation); Homo sapiens [Lee 2010b]

Subunits:
- structure analysis and modeling; Homo sapiens [Terp 2002]
- x * 55000, SDS-PAGE; Homo sapiens, Bos taurus [Zhu 2008, Tanimoto 2008]

Molecular weight:
- 41000 zymography, active form; Rattus norvegicus [Bourd-Boittin 2004]
- 46000 zymography or Western blot analysis, active form; Rattus norvegicus [Bourd-Boittin 2004]
- 54000 zymography, latent form; Rattus norvegicus [Bourd-Boittin 2004]
- 55000 Da (SDS-PAGE); Homo sapiens, Bos taurus [Zhu 2008, Tanimoto 2008]
- 55000 Da (pro-enzyme, SDS-PAGE); Bos taurus [Wang 2006]
- 55000 Da (x * 55000, SDS-PAGE); Homo sapiens, Bos taurus [Zhu 2008, Tanimoto 2008]
- 57000 Da (recombinant enzyme, gel filtration); Homo sapiens [Llano 1997]
- 78000 zymography or Western blot analysis, MMP-20/TIMP-2 complex; Rattus norvegicus [Bourd-Boittin 2004]

pH optimum:
- 7.4 (assay at); Sus scrofa [Nagano 2009, Chun 2010]
- 7.5 (assay at); Bos taurus [Li 1999]
- 7.6 (assay at); Homo sapiens [Stracke 2000]
- 8 (assay at); Mus musculus, Sus scrofa [Lee 2010a, Sun 2010]

Temperature optimum:
- 22 °C (assay at room temperature); Mus musculus [Lee 2010a]
- 37 °C (assay at); Homo sapiens, Sus scrofa [Llano 1997, Stracke 2000, Nagano 2009, Sun 2010, Chun 2010]
- 37 °C (assay at, zymography with casein at room temperature); Bos taurus [Li 1999]

Stability:
- the addition of 1 mM EDTA into activation buffer can protect the 55 kDa proenzyme from autolysis and degradation; Bos taurus [Wang 2006]

Cloning:
- DNA and amino acid sequence determination and analysis, chromosome mapping to 11q22, expression in Escherichia coli BL21(DE3); Homo sapiens [Llano 1997]
- expressed in Escherichia coli; Bos taurus, Homo sapiens [Wang 2006, Tanimoto 2008]
- expressed in Escherichia coli BL21(DE3) cells; Homo sapiens, Bos taurus [Zhu 2008]
- expressed in Escherichia coli BL21(DE3) pLysS cells; Homo sapiens [Uskokovic 2011]
- expressed in Escherichia coli XL1-Blue cells; Sus scrofa [Iwata 2007, Yang 2011]
- expression in Escherichia coli; Homo sapiens, Bos taurus [Zhu 2008, Khan 2013]
- expression in Escherichia coli as an N-terminal His6 fusion; Homo sapiens [Turk 2006]
- expression in Escherichia coli XL-1 Blue as a His-tagged protein; Sus scrofa [Ryu 1999]
- expression in human kidney 293F cells; Sus scrofa [Iwata 2007]
- expression of His-tagged MMP-20; Sus scrofa [Sun 2010, Chun 2010]
- isolation, characterization, and chromosomal location mapping of the mouse enamelysin gene locus; Mus musculus [Caterina 1999]
- MMP20 DNA and amino acid sequenced determination and analysis, genotyping; Homo sapiens [Lee 2010b]
- MMP20 gene, DNA and amino acid sequence determination and analysis, allele-specific expression method, genotyping; Homo sapiens [Wheeler 2009]
- overexpression of His-atgged pro-enzyme in Escherichia coli BL21(DE3); Bos taurus [Li 1999]
- real-time PCR MMP-20 expression analysis, overview; Mus musculus [Lee 2010a]

Purification:
- anion exchange chromatography and gel filtration; Sus scrofa [Yamakoshi 2006]
- His-TRAP chelating nickel affinity column chromatography; Sus scrofa [Yang 2011]
- native enzyme from soft enamel-alkaline extract by anion exchange chromatography, ultrafiltration, and heparin affinity chromatography; Sus scrofa [Nagano 2009]
- Ni-NTA column chromatography; Bos taurus [Wang 2006]
- nickel resin chromatography; Homo sapiens, Bos taurus [Zhu 2008]
- purified on Ni column; Homo sapiens [Turk 2006]
- Q-Sepharose column chromatography and heparin Sepharose 6 column chromatography; Mus musculus, Sus scrofa [Bartlett 2011]
- recombinant from Escherichia coli; Homo sapiens [Llano 1997]
- recombinant His-tagged MMP-20 by metal affinity chromatography; Sus scrofa [Sun 2010, Chun 2010]
- recombinant His-tagged pro-enzyme from Escherichia coli; Bos taurus [Li 1999]
- recombinant wild-type and inactive mutant E227A; Homo sapiens [Tanimoto 2008]

Renaturation:
- recombinant enzyme from inclusion bodies expressed in Escherichia coli; Homo sapiens [Llano 1997]
- renaturation from inclusion bodies after overexpression in Escherichia coli; Bos taurus [Li 1999]

Application:
- MMP-20 acts either directly or indirectly to faciliate the removal of maturation-stage enamel proteins; Mus musculus [Bartlett 2004]
- MMP-20 expression is primarly confined to tooth tissue; Mus musculus [Turk 2006]
- degradation (MMP-20 processes dentin sialophosphoprotein into smaller subunits in the dentin matrix during odontogenesis); Sus scrofa [Yamakoshi 2006]
- medicine (first report of a homozygous mutation in the MMP-20 gene, the mutation destroys the splice acceptor sequence at the 3' end of intron 6 encoding the hemopexin domain, the enamel of the subjects' teeth is pigmented, its surface mottled and rough and the enamel layer more opaque than the underlying dentine); Homo sapiens [Kim 2005]
- medicine (study on the hypothesis that MMP-20 is overexpressed in the dentin-enamel junction, dentin-pulp complex components, and carious dentin of patients that head-and-neck radiotherapy. No apparent damage to the dentin-enamel junction microstructure or other dentin-pulp complex components is observed and no statistically significant differences are detected in MMP-20 expression between the irradiated and control groups); Homo sapiens [Gomes-Silva 2017]
- pharmacology (enzyme is a potential target for selective inhibition and inhibitor design); Homo sapiens [Terp 2002]

Enzyme: EC 3.4.24.B6: matrix metalloproteinase-20.
Names used:
- enamel metalloproteinase; Mus musculus, Sus scrofa, Bos taurus, Homo sapiens [Boeckmann 2003, Li 1999, Stracke 2000, Ferreras 2000, Terp 2002]
- enamel protease; Sus scrofa [Nagano 2009]
- enamelysin; Mus musculus, Sus scrofa, Homo sapiens, Bos taurus, Rattus norvegicus, Caiman crocodilus, Xenopus laevis [Boeckmann 2003, Llano 1997, Li 1999, Stracke 2000, Ferreras 2000, Ryu 1999, Terp 2002, Turk 2006, Bartlett 2004, Bourd-Boittin 2004, Kim 2005, Wang 2006, Bartlett 2006, Shintani 2007, Iwata 2007, Lu 2008, Caterina 1999, Caterina 2000, Gao 2009, Sun 2010, Lee 2010b, Chun 2010, Uskokovic 2011, Yang 2011, Seymen 2015]
- M10.019 (Merops-ID); Mus musculus, Sus scrofa, Homo sapiens, Bos taurus [Boeckmann 2003, Llano 1997, Li 1999, Stracke 2000, Ferreras 2000, Ryu 1999, Terp 2002]
- matrix metalloproteinase 20; Bos taurus, Homo sapiens, Mus musculus, Sus scrofa [Wang 2006, Tanimoto 2008, Gao 2009, Chun 2010]
- MMP-20; Mus musculus, Sus scrofa, Homo sapiens, Bos taurus, Rattus norvegicus [Boeckmann 2003, Llano 1997, Li 1999, Stracke 2000, Ferreras 2000, Ryu 1999, Terp 2002, Turk 2006, Yamakoshi 2006, Bartlett 2004, Bourd-Boittin 2004, Kim 2005, Wang 2006, Zhu 2008, Zhang 2006, Bartlett 2006, Iwata 2007, Lu 2008, Lee 2010a, Nagano 2009, Sun 2010, Chun 2010, Uskokovic 2011, Yang 2011]
- MMP20; Caiman crocodilus, Xenopus laevis, Homo sapiens, Mus musculus, Sus scrofa [Shintani 2007, Tanimoto 2008, Caterina 1999, Gao 2009, Lee 2010b, Wheeler 2009, Bartlett 2011, Seymen 2015]

References:
[Boeckmann 2003] Boeckmann, B.; Bairoch, A.; Apweiler, R.; Blatter, M.C.; Estreicher, A.; Gasteiger, E.; Martin M.J.; Michoud, K.; O'Donovan, C.; Phan, I.; Pilbout, S.; Schneider, M. The SWISS-PROT protein knowledgebase and its supplement TrEMBL (2003), Nucleic Acids Res., 31, 365-370.
[Llano 1997] Llano, E.; Pendas, A.M.; Knauper, V.; Sorsa, T.; Salo, T.; Salido, E.; Murphy, G.; Simmer, J.P.; Bartlett, J.D.; Lopez-Otin, C. Identification and structural and functional characterization of human enamelysin (MMP-20) (1997), Biochemistry, 36, 15101-15108.
[Li 1999] Li, W.; Machule, D.; Gao, C.; DenBesten, P.K. Activation of recombinant bovine matrix metalloproteinase-20 and its hydrolysis of two amelogenin oligopeptides (1999), Eur. J. Oral Sci., 107, 352-359.
[Stracke 2000] Stracke, J.O.; Fosang, A.J.; Last, K.; Mercuri, F.A.; Pendas, A.M.; Llano, E.; Perris, R.; Di Cesare, P.E.; Murphy, G.; Knauper, V. Matrix metalloproteinases 19 and 20 cleave aggrecan and cartilage oligomeric matrix protein (COMP) (2000), FEBS Lett., 478, 52-56.
[Ferreras 2000] Ferreras, M.; Felbor, U.; Lenhard, T.; Olsen, B.R.; Delaisse, J.M. Generation and degradation of human endostatin proteins by various proteinases (2000), FEBS Lett., 486, 247-251.
[Ryu 1999] Ryu, O.H.; Fincham, A.G.; Hu, C.C.; Zhang, C.; Qian, Q.; Bartlett, J.D.; Simmer, J.P. Characterization of recombinant pig enamelysin activity and cleavage of recombinant pig and mouse amelogenins (1999), J. Dent. Res., 78, 743-750.
[Terp 2002] Terp, G.E.; Cruciani, G.; Christensen, I.T.; Jorgensen, F.S. Structural differences of matrix metalloproteinases with potential implications for inhibitor selectivity examined by the GRID/CPCA approach (2002), J. Med. Chem., 45, 2675-2684.
[Turk 2006] Turk, B.E.; Lee, D.H.; Yamakoshi, Y.; Klingenhoff, A.; Reichenberger, E.; Wright, J.T.; Simmer, J.P.; Komisarof, J.A.; Cantley, L.C.; Bartlett, J.D. MMP-20 is predominately a tooth-specific enzyme with a deep catalytic pocket that hydrolyzes type V collagen (2006), Biochemistry, 45, 3863-3874.
[Yamakoshi 2006] Yamakoshi, Y.; Hu, J.C.; Iwata, T.; Kobayashi, K.; Fukae, M.; Simmer, J.P. Dentin sialophosphoprotein is processed by MMP-2 and MMP-20 in vitro and in vivo (2006), J. Biol. Chem., 281, 38235-38243.
[Bartlett 2004] Bartlett, J.D.; Beniash, E.; Lee, D.H.; Smith, C.E. Decreased mineral content in MMP-20 null mouse enamel is prominent during the maturation stage (2004), J. Dent. Res., 83, 909-913.
[Bourd-Boittin 2004] Bourd-Boittin, K.; Septier, D.; Hall, R.; Goldberg, M.; Menashi, S. Immunolocalization of enamelysin (matrix metalloproteinase-20) in the forming rat incisor (2004), J. Histochem. Cytochem., 52, 437-445.
[Kim 2005] Kim, J.; Simmer, J.P.; Hart, T.C.; Hart, P.S.; Ramaswami, M.D.; Bartlett, J.D.; Hu, J.C. MMP-20 mutation in autosomal recessive pigmented hypomaturation amelogenesis imperfecta (2005), J. Med. Genet., 42, 271-275.
[Wang 2006] Wang, S.; Zhu, J.; Zhang, Y.; Li, L.; DenBesten, P.; Li, W. On-column activation of bovine recombinant metalloproteinase 20 (2006), Anal. Biochem., 356, 291-293.
[Zhu 2008] Zhu, L.; Tanimoto, K.; Robinsin, S.; Chen, J.; Witkowska, E.; Hall, S.; Le, T.; Denbesten, P.K.; Li, W. Comparative properties of recombinant human and bovine matrix metalloproteinase-20 (2008), Arch. Oral Biol., 53, 785-790.
[Zhang 2006] Zhang, Y.; Yan, Q.; Li, W.; DenBesten, P.K. Fluoride down-regulates the expression of matrix metalloproteinase-20 in human fetal tooth ameloblast-lineage cells in vitro (2006), Eur. J. Oral Sci., 114, 105-110.
[Bartlett 2006] Bartlett, J.D.; Skobe, Z.; Lee, D.H.; Wright, J.T.; Li, Y.; Kulkarni, A.B.; Gibson, C.W. A developmental comparison of matrix metalloproteinase-20 and amelogenin null mouse enamel (2006), Eur. J. Oral Sci., 114, 18-23.
[Shintani 2007] Shintani, S.; Kobata, M.; Kamakura, N.; Toyosawa, S.; Ooshima, T. Identification and characterization of matrix metalloproteinase-20 (MMP20; enamelysin) genes in reptile and amphibian (2007), Gene, 392, 89-97.
[Iwata 2007] Iwata, T.; Yamakoshi, Y.; Hu, J.C.; Ishikawa, I.; Bartlett, J.D.; Krebsbach, P.H.; Simmer, J.P. Processing of ameloblastin by MMP-20 (2007), J. Dent. Res., 86, 153-157.
[Tanimoto 2008] Tanimoto, K.; Le, T.; Zhu, L.; Witkowska, H.E.; Robinson, S.; Hall, S.; Hwang, P.; DenBesten, P.; Li, W. Reduced amelogenin-MMP20 interactions in Amelogenesis imperfecta (2008), J. Dent. Res., 87, 451-455.
[Lu 2008] Lu, Y.; Papagerakis, P.; Yamakoshi, Y.; Hu, J.C.; Bartlett, J.D.; Simmer, J.P. Functions of KLK4 and MMP-20 in dental enamel formation (2008), Biol. Chem., 389, 695-700.
[Caterina 1999] Caterina, J.; Shi, J.; Krakora, S.; Bartlett, J.D.; Engler, J.A.; Kozak, C.A.; Birkedal-Hansen, H. Isolation, characterization, and chromosomal location of the mouse enamelysin gene (1999), Genomics, 62, 308-111.
[Caterina 2000] Caterina, J.; Shi, J.; Sun, X.; Qian, Q.; Yamada, S.; Liu, Y.; Krakora, S.; Bartlett, J.D.; Yamada, Y.; Engler, J.A.; Birkedal-Hansen, H.; Simmer, J.P. Cloning, characterization, and expression analysis of mouse enamelysin (2000), J. Dent. Res., 79, 1697-1703.
[Gao 2009] Gao, Y.; Li, D.; Han, T.; Sun, Y.; Zhang, J. TGF-beta1 and TGFBR1 are expressed in ameloblasts and promote MMP20 expression (2009), Anat. Rec. (Hoboken), 292, 885-890.
[Lee 2010a] Lee, H.K.; Lee, D.S.; Ryoo, H.M.; Park, J.T.; Park, S.J.; Bae, H.S.; Cho, M.I.; Park, J.C. The odontogenic ameloblast-associated protein (ODAM) cooperates with RUNX2 and modulates enamel mineralization via regulation of MMP-20 (2010), J. Cell. Biochem., 111, 755-767.
[Nagano 2009] Nagano, T.; Kakegawa, A.; Yamakoshi, Y.; Tsuchiya, S.; Hu, J.C.; Gomi, K.; Arai, T.; Bartlett, J.D.; Simmer, J.P. Mmp-20 and Klk4 cleavage site preferences for amelogenin sequences (2009), J. Dent. Res., 88, 823-828.
[Sun 2010] Sun, Z.; Carpiaux, W.; Fan, D.; Fan, Y.; Lakshminarayanan, R.; Moradian-Oldak, J. Apatite reduces amelogenin proteolysis by MMP-20 and KLK4 in vitro (2010), J. Dent. Res., 89, 344-348.
[Lee 2010b] Lee, S.K.; Seymen, F.; Kang, H.Y.; Lee, K.E.; Gencay, K.; Tuna, B.; Kim, J.W. MMP20 hemopexin domain mutation in amelogenesis imperfecta (2010), J. Dent. Res., 89, 46-50.
[Chun 2010] Chun, Y.H.; Yamakoshi, Y.; Yamakoshi, F.; Fukae, M.; Hu, J.C.; Bartlett, J.D.; Simmer, J.P. Cleavage site specificity of MMP-20 for secretory-stage ameloblastin (2010), J. Dent. Res., 89, 785-790.
[Wheeler 2009] Wheeler, H.E.; Metter, E.J.; Tanaka, T.; Absher, D.; Higgins, J.; Zahn, J.M.; Wilhelmy, J.; Davis, R.W.; Singleton, A.; Myers, R.M.; Ferrucci, L.; Kim, S.K. Sequential use of transcriptional profiling, expression quantitative trait mapping, and gene association implicates MMP20 in human kidney aging (2009), PLoS Genet., 5, e1000685.
[Uskokovic 2011] Uskokovic, V.; Khan, F.; Liu, H.; Witkowska, H.E.; Zhu, L.; Li, W.; Habelitz, S. Hydrolysis of amelogenin by matrix metalloprotease-20 accelerates mineralization in vitro (2011), Arch. Oral Biol., 56, 1548-1559.
[Bartlett 2011] Bartlett, J.D.; Yamakoshi, Y.; Simmer, J.P.; Nanci, A.; Smith, C.E. MMP20 cleaves E-cadherin and influences ameloblast development (2011), Cells Tissues Organs, 194, 222-226.
[Yang 2011] Yang, X.; Sun, Z.; Ma, R.; Fan, D.; Moradian-Oldak, J. Amelogenin nanorods formation during proteolysis by Mmp-20 (2011), J. Struct. Biol., 176, 220-228.
[Khan 2013] Khan, F.; Liu, H.; Reyes, A.; Witkowska, H.E.; Martinez-Avila, O.; Zhu, L.; Li, W.; Habelitz, S. The proteolytic processing of amelogenin by enamel matrix metalloproteinase (MMP-20) is controlled by mineral ions (2013), Biochim. Biophys. Acta, 1830, 2600-2607.
[Koli 2015] Koli, K.; Saxena, G.; Ogbureke, K.U. Expression of matrix metalloproteinase (MMP)-20 and potential interaction with dentin sialophosphoprotein (DSPP) in human major salivary glands (2015), J. Histochem. Cytochem., 63, 524-533.
[Shin 2014] Shin, M.; Hu, Y.; Tye, C.E.; Guan, X.; Deagle, C.C.; Antone, J.V.; Smith, C.E.; Simmer, J.P.; Bartlett, J.D. Matrix metalloproteinase-20 over-expression is detrimental to enamel development: a Mus musculus model (2014), PLoS ONE, 9, e86774.
[Gomes-Silva 2017] Gomes-Silva, W.; Prado-Ribeiro, A.C.; Brandao, T.B.; Morais-Faria, K.; de Castro Junior, G.; Mak, M.P.; Lopes, M.A.; Rocha, M.M.; Salo, T.; Tjaederhane, L.; de Goes, M.F.; Santos-Silva, A.R. Postradiation matrix metalloproteinase-20 expression and its impact on dental micromorphology and radiation-related caries (2017), Caries Res., 51, 216-224 .
[Seymen 2015] Seymen, F.; Park, J.C.; Lee, K.E.; Lee, H.K.; Lee, D.S.; Koruyucu, M.; Gencay, K.; Bayram, M.; Tuna, E.B.; Lee, Z.H.; Kim, Y.J.; Kim, J.W. Novel MMP20 and KLK4 mutations in amelogenesis imperfecta (2015), J. Dent. Res., 94, 1063-1069 .
[Ogbureke 2016] Ogbureke, K.U.; Koli, K.; Saxena, G. Matrix metalloproteinase 20 co-expression with dentin sialophosphoprotein in human and monkey kidneys (2016), J. Histochem. Cytochem., 64, 623-636 .
[Shin 2016] Shin, M.; Suzuki, M.; Guan, X.; Smith, C.; Bartlett, J. Murine matrix metalloproteinase-20 overexpression stimulates cell invasion into the enamel layer via enhanced Wnt signaling (2016), Sci. Rep., 6, 29492 .